Organism: Homo sapiens
Source: DisGeNet, disease

Members (12):
1. AKT1, ALAD, BAP1, CST3, CSTB, CTSL, HES1, MLLT10, NF2, PGR, PTEN, SMO

Category: Transitional Meningioma